ADIRF: pathway-derived functional interactions
Reactome functional interaction network. Organism: Homo sapiens.

ADIRF acts on and is inhibited (-) by [activation, inhibition] NFKB1, NR2F2, RELA, TGFB1.
ADIRF is acted on by [expression control] CTCF, EGR1, MAX, NANOG, PAX5, PBX3, POU2F2, TAF1, TCF12, USF1, USF2, YY1.
ADIRF is functionally linked, without direction, to [same reaction] CEBPA, CEBPB, CEBPD, EBF1, KLF5, SREBF1, SREBF2, ZNF467, ZNF638.